Methionine import ATP-binding protein MetN (metN, b0199, UniProt P30750)

Organism: Escherichia coli K-12 MG1655
EC: 7.4.2.11
Location: Cell inner membrane; Peripheral membrane protein
General function: Involved in nucleotide binding
Specific function: Part of the ABC transporter complex MetNIQ involved in methionine import. Responsible for energy coupling to the transport system (Probable). It has also been shown to be involved in formyl-L-methionine transport

Reactions:
L-Methionine + Adenosine triphosphate + Water => Adenosine diphosphate + Phosphate + Hydrogen ion + L-Methionine + ADP
L-Methionine + Adenosine triphosphate + Water => Adenosine diphosphate + Pyrophosphate + Hydrogen ion + L-Methionine + ADP

Metabolites:
Adenosine triphosphate; ADP; D-Methionine; Hydrogen ion; L-Methionine; Phosphate; Water

Gene Ontology:
Component: cell part; cell wall; external encapsulating structure; Gram-negative-bacterium-type cell wall; peptidoglycan-based cell wall
Function: active transmembrane transporter activity; adenyl nucleotide binding; adenyl ribonucleotide binding; amine transmembrane transporter activity; amino acid transmembrane transporter activity; amino acid-transporting ATPase activity; ATP binding; ATPase activity; binding; catalytic activity; D-methionine transmembrane transporter activity; hydrolase activity; hydrolase activity, acting on acid anhydrides; hydrolase activity, acting on acid anhydrides, in phosphorus-containing anhydrides; methionine transmembrane transporter activity; nucleoside binding; nucleoside-triphosphatase activity; nucleotide binding; purine nucleoside binding; pyrophosphatase activity; sulfur amino acid transmembrane transporter activity; transmembrane transporter activity; transporter activity
Process: amine transport; amino acid transport; D-methionine transport; establishment of localization; methionine transport; sulfur amino acid transport; transport

References:
PMID 7904973, PMID 9278503, PMID 12169620, PMID 16738553, PMID 12819857